Relations of Homo sapiens NRROS in Comparative Toxicogenomics Database, through Pathway Commons

NRROS is affected by 5-aza-2'-deoxycytidine [PMID 27901495]; HC toxin [PMID 33770205]; N(alpha)-methyl-L-tryptophan [PMID 31054353]; S-(1,2-dichlorovinyl)-L-cysteine [PMID 35811015]; aflatoxin B1 [PMID 30157460]; all-trans-retinoic acid [PMID 33167477]; benzo[a]pyrene [PMID 27901495]; cisplatin [PMID 27594783]; dioxygen [PMID 26516004]; ethyl methanesulfonate [PMID 23649840]; lipopolysaccharide [PMID 35811015]; methyl methanesulfonate [PMID 23649840]; nickel atom [PMID 24768652, 25583101]; panobinostat [PMID 33770205]; propanal [PMID 26079696]; valproic acid [PMID 29154799].